Pathway: pentose phosphate pathway
Organism: Ruthia magnifica subsp. Calyptogena magnifica

Class: Carbohydrate degradation

Sub-pathway: D-ribose 5-phosphate from D-ribulose 5-phosphate (non-oxidative stage)
Step 1 of 1: Ribose-5-phosphate isomerase A, gene rpiA (Rmag_0227), UniProt A1AVQ5, EC 5.3.1.6
  aldehydo-D-ribose 5-phosphate = D-ribulose 5-phosphate [RHEA:14657]
  Evidence for the pathway: by sequence model
